Ctcfl: innate immunity interactions
Curated in InnateDB. Organism: Mus musculus.

- Tal1 interacts with Ctcfl (physical association; Ctcfl dna). chromatin immunoprecipitation assay, hematopoietic progenitor cell, hematopoietic cell line, PMID 19346495